23S rRNA (guanine2069-N7)-methyltransferase
EC 2.1.1.264
Class: Transferases > Transferring one-carbon groups > Methyltransferases
Systematic name: S-adenosyl-L-methionine:23S rRNA (guanine2069-N7)-methyltransferase
Also called: rlmK (gene name); 23S rRNA m7G2069 methyltransferase

Reaction:
S-adenosyl-L-methionine + guanine2069 in 23S rRNA = S-adenosyl-L-homocysteine + N7-methylguanine2069 in 23S rRNA

Substrates:
S-adenosyl-L-methionine; guanine2069 in 23S rRNA

Products:
S-adenosyl-L-homocysteine; N7-methylguanine2069 in 23S rRNA

Comment:
The enzyme specifically methylates guanine2069 at position N7 in 23S rRNA. In gamma-proteobacteria the enzyme also catalyses EC 2.1.1.173, 23S rRNA (guanine2445-N2)-methyltransferase, while in beta-proteobacteria the activities are carried out by separate proteins [1]. The enzyme from the gamma-proteobacterium Escherichia coli has RNA unwinding activity as well [1].

Orthologs:
23S rRNA (guanine2069-N7)-methyltransferase (rlmK, K25136)
23S rRNA (guanine2069-N7)-methyltransferase / 23S rRNA (guanine2445-N2)-methyltransferase (rlmKL, K12297): E. coli rlmL

History:
EC 2.1.1.264 created 2012

References:
Kimura S et al. Base methylations in the double-stranded RNA by a fused methyltransferase bearing unwinding activity. Nucleic Acids Res 40:4071-85 (2012) PMID:22210896
